EC 3.4.21.75: Furin (BRENDA) (part 1 of 10)
Reaction: Release of mature proteins from their proproteins by cleavage of -Arg-Xaa-Yaa-Arg-/- bonds, where Xaa can by any amino acid and Yaa is Arg or Lys. Releases albumin, complement component C3 and von Willebrand factor from their respective precursors
Class: Hydrolases > Acting on peptide bonds (peptidases) > Serine endopeptidases
Synonyms: More, Proprotein convertase, prohormone convertase, Dibasic processing enzyme, PACE, Paired basic amino acid cleaving enzyme, Paired basic amino acid converting enzyme, Serine proteinase PACE, PC1, SPC3, PC2, Paired basic amino acid residue cleaving enzyme, Trans golgi network protease furin, sheddase, Bfurin, Sfurin, hfurin, PC1/3, prohormone convertase 1, prohormone convertase 2, furin convertase, proconvertase, subtilisin-like proprotein convertase, furin-like protease, subtilisin-like protein convertase, furin protease, furin B, furin A, furin, PCSK3, proprotein convertase subtilisin/kexin type 3, furin-like prohormone convertase, furin-like proprotein convertase, FurinA, furinase, proprotein convertase subtilisin/kexin type3, FUR, Dfurin1, KPC-1, proprotein convertase subtilisin/kexin 3, furin-like proteinase, furin-like pro-protein convertase

Protein in Homo sapiens: studied in [Denault 1996, Creemers 1995, Molloy 1992, Wuthrich 1996, Jean 1995a, Milhiet 1995, Vidricaire 1993, Brakch 1995, Rehemtulla 1992, Jean 1995b, Opal 2005, Wang 2004, Podsiadlo 2004, Kacprzak 2004, Koo 2006, Anders 2006, Dufour 2005, Han 2007, Guimont 2007, Kim 2008, Lee 2007, Kurmanova 2007, Bonod-Bidaud 2007, Bhattacharjya 2007, Pesu 2006]; studied in [Lapierre 2007, Page 2007, Rabah 2007, Pasquato 2007, Wanyiri 2007, Feliciangeli 2006, Benjannet 2006, Shiryaev 2007, Bruns 2007, Pasquato 2008, Tellier 2007, Portela-Gomes 2008, Follis 2006, Komiyama 2009, Hook 2009, Ikonomov 2009, Gagliardo 2009, Ito 2009, Coppola 2008, Huynh 2009, Gawlik 2009, Izidoro 2009, Parker 2010, Dragulescu-Andrasi 2009, Wang 2010]; studied in [Semenov 2009, Basak 2010, Cousin 2009, Remacle 2010, Becker 2010, Hagiwara 2010, Zhou 2009, Basak 2009, Izidoro 2010, Sielaff 2011, Susan-Resiga 2011, Arsenault 2012, Bourne 2011, Hajdin 2010, Presser 2011]; rat somatomammotroph cell line, GH4C1 infected with vaccinia virus recombinants of human PC1 [Jean 1993]; overview [Garten 1994]; human [Basak 2003, Komiyama 2000, Dahlen 1998, Krysan 1999, Cameron 2000, Basak 2001, Bowler 2002]; recombinant [Remacle 2006]; FURIN (P09958) [Dahms 2014, Zhou 2013, Tafesse 2014, Tse 2014, Fu 2015, Harihar 2014, Sjoeberg 2014, Hada 2013, Tay 2012, Dahms 2017, Pearce 2019, Dahms 2018, Ginefra 2018, Hardes 2017, Van Lam van 2019, Ortutay 2015, Wilbers 2016, Mamedov 2019, Dahms 2016]
Natural substrates and products in Homo sapiens: possible role in processing essential cellular factors [Denault 1996]; probably involved in the proteolysis resulting in secretion of rat endopeptidase 24.18 alpha-subunit [Milhiet 1995]; endoproteolytic cleavage at paired basic residues of proproteins of the eukaryotic secretory pathway [Rehemtulla 1992]; viruses can be activated by furin [Garten 1994]; processing of viral glycoproteins [Garten 1994]; proteolytic processing of a variety of proteins in the exocytic and endocytic pathways [Dahlen 1998]; implicated in maturation of substrates involved in development, signaling, coagulation, and pathogenesis, constitutive secretory pathway [Krysan 1999]; pro-ADAMTS4 + H2O -> ? (furin plays an important role in the intracellular removal of ADAMTS4 prodomain. Multiple furin recognition sites: 206RPRR209, 209RAKR212, or 211KR212) [Wang 2004]; ADAMTS9 propeptide + H2O -> ? (the intact zymogen is secreted to the cell surface and is subsequently processed by furin before release into thge medium. ADAMTS9 processing is exclusively extracellular and occurs at the cell surface in cells that express high levels of furin) [Koo 2006]; membrane-tethered membrane type-1 matrix metallo-proteinase + H2O -> ? (furin regulates the intracellular activation and the uptake rate of cell surface-associated MT1-MMP at the surface of cancer cells. Furin and related PCs are the essential components of the specialized cellular machinery that controls the levels of the functionally active, mature, MT1-MMP enzyme on the cell surface to continually support the potency of pericellular proteolysis) [Remacle 2006]; human semaphorin 3F + H2O -> ? (furin processing of semaphorin 3F determines its anti-angiogenic activity by regulating direct binding and competition for neuropilin, overview) [Parker 2010]; the bioluminescence emission in the presence of firefly luciferase, recombinantly expressed as GFP-tagged enzyme in human MDA-MB-468 cells, breast adenocarcinoma cells, is furin-dependent and specific [Dragulescu-Andrasi 2009]; pro-B-type natriuretic peptide + H2O -> B-type natriuretic peptide + pro-peptide of B-type natriuretic peptide (activation by N-terminal fragment cleavage of proBNP in human plasma through furin) [Semenov 2009]; full-length (pro)renin receptor + H2O -> soluble (pro)renin receptor + 10 kDa fragment of (pro)renin receptor (i.e. (P)RR, cleavage site at Arg275-X-X-Arg278-/-, no activity with (P)RR mutant R275A/KT/R278A. The soluble form of the (pro)renin receptor generated through intracellular cleavage by furin is secreted in plasma; product: i.e. s(P)RR, a 28 kDa protein) [Cousin 2009]
Natural substrates and products in Homo sapiens: membrane type-1 matrix metalloproteinase proenzyme + H2O; comment, then products: intracellular processing in breast carcinoma MCF-MT1-E240A-FLAG cells membrane type-1 matrix metalloproteinase + propeptide of membrane type-1 matrix metalloproteinase [Remacle 2010]; furin possesses a strong preference for substrates containing the multibasic cleavage motif Arg-X-Arg/Lys-ArgV-X [Becker 2010]; pro-CD109 + H2O -> CD109 + CD109 propeptide (CD109 is produced as a 205 kDa glycoprotein, which is then processed in the Golgi apparatus into 180 kDa and 25 kDa proteins by furin) [Hagiwara 2010]; DSSARIRRNAKG + H2O -> DSSARIRR + NAKG (peptide derived bone morphogenetic protein BMP10, cleavage occurs at residue R316) [Susan-Resiga 2011]; type 1 IGF receptor + H2O -> mature type I IDF receptor + ? [Zhou 2013]; G-protein-coupled receptor GPR107 + H2O -> ? (cleavage by endoprotease furin, a disulfide bond connects the two resulting fragments, overview) [Tafesse 2014]; activation mechanism of avian influenza virus H9N2 by furin, overview. Israel810 HA can be cleaved in cells with high levels of furin expression, a mutation that eliminates a glycosylation site in HA1 allows the Israel810 hemagglutinin to gain universal cleavage in cell culture. Influenza virus HA is a complex protein, folded in a tertiary structure. In this situation, accessibility of the cleavage site to proteases becomes as important as the primary sequence itself [Tse 2014]; Moloney murine leukemia virus Env precursor protein + H2O -> ? [Sjoeberg 2014]; pro-bone morphogenetic protein-4 + H2O -> mature bone morphogenetic protein-4 + ? [Hada 2013]; IBV spike protein + H2O -> ? [Tay 2012]; proprotein convertases represent highly selective serine proteases that activate their substrates upon proteolytic cleavage [Dahms 2017]; pro-Notch1 + H2O -> Notch1 + propeptide [Ortutay 2015]; proform tissue growth factor 1beta + H2O -> tissue growth factor beta1 + propeptide [Ortutay 2015]; pro-transforming growth factor-beta1 + H2O -> transforming growth factor-beta1 + propeptide [Wilbers 2016]; factor IX + H2O -> ? [Mamedov 2019]; PA83 + H2O -> ? (a protective antigen) [Mamedov 2019]
Substrates and products in Homo sapiens: Protein precursor + H2O -> ? (Sindbis virus gpE2) [Denault 1996]; Protein precursor + H2O -> ? (cleavage of-Arg-Xaa-Yaa-Arg-+- bonds where Xaa can be any amino acid and Yaa is Arg or Lys) [Denault 1996]; Protein precursor + H2O -> ? (human complement pro-C3) [Denault 1996]; Protein precursor + H2O -> ? (fowl plague virus hemagglutinin) [Denault 1996]; Protein precursor + H2O -> ? (Newcastle disease virus glycoprotein F0) [Denault 1996]; Protein precursor + H2O -> ? (human insulin pro-receptor) [Denault 1996]; Protein precursor + H2O -> ? (human immunodeficiency virus glycoprotein 160) [Denault 1996]; Protein precursor + H2O -> ? (measles glycoprotein F0) [Denault 1996]; Protein precursor + H2O -> ? (human cytomegalovirus glycoprotein B) [Denault 1996]; Protein precursor + H2O -> ? (the term -+- depicts the point of cleavage, e.g. stromelysin 3) [Denault 1996]; Protein precursor + H2O -> ? (proalbumin (human)) [Denault 1996]; no processing of: human lactase-phlorizin hydrolase [Molloy 1992]; Protective antigen component of anthrax toxin + H2O -> ? (cleavage at the sequence Arg-Lys-Lys-Arg) [Molloy 1992]; tert-butoxycarbonyl-Arg-Val-Arg-Arg-4-methylcoumarin 7-amide + H2O -> tert-butoxycarbonyl-Arg-Val-Arg-Arg + 7-amino-4-methylcoumarin [Molloy 1992, Vidricaire 1993, Jean 1993]; Acetyl-Arg-Glu-Lys-Arg-4-methylcoumarin 7-amide + H2O -> ? [Jean 1995a]; Acetyl-Arg-Lys-Lys-Arg-4-methylcoumarin 7-amide + H2O -> ? [Jean 1995a]; Acetyl-Arg-Phe-Ala-Arg-4-methylcoumarin 7-amide + H2O -> ? [Jean 1995a]; Acetyl-Arg-Pro-Lys-Arg-4-methylcoumarin 7-amide + H2O -> ? [Jean 1995a]; Acetyl-Arg-Ser-Lys-Arg-4-methylcoumarin 7-amide + H2O -> ? [Jean 1995a, Jean 1993]; Acetyl-Lys-Ser-Lys-Arg-4-methylcoumarin 7-amide + H2O -> ? [Jean 1995a]; Acetyl-Orn-Ser-Lys-Arg-4-methylcoumarin 7-amide + H2O -> ? [Jean 1995a]; Acetyl-Phe-Ala-Arg-4-methylcoumarin 7-amide + H2O -> ? [Jean 1995a]; acetyl-Tyr-Glu-Lys-Glu-Arg-Ser-Lys-7-amido-4-methylcoumarin + H2O -> acetyl-Tyr-Glu-Lys-Glu-Arg + Ser-Lys-7-amido-4-methylcoumarin [Jean 1995a]; Acetyl-Tyr-Glu-Lys-Glu-Arg-Ser-Lys-Arg-4-methylcoumarin 7-amide + H2O -> ? [Jean 1995a]; study of the specificity of human prohormone convertase PC1 and human furin [Jean 1995a]; Pyr-Arg-Thr-Lys-Arg-4-methylcoumarin 7-amide + H2O -> ? [Jean 1995a, Pasquato 2008]; alpha-Subunit of the rat endopeptidase-24.18 + H2O -> ? [Milhiet 1995]; Preference for Arg-Glu-Lys-Arg-+-Ala vs. Lys-Ala-Lys-Arg-+-Arg [Vidricaire 1993]; peptides patterned on the sequence 307-330 of the specific viral strains of the gp120 V3 loop [Vidricaire 1993]
Substrates and products in Homo sapiens: Protein precursor + H2O -> ? (pro-von Willebrand factor (both the P4 arginine and the P2 lysine play an important role in substrate recognition)) [Rehemtulla 1992]; (2-Aminobenzoyl)-Lys-Glu-Arg-Ser-Lys-Arg-Ser-Ala-Leu-Arg-Asp-(3-nitro)Tyr-Ala + H2O -> (2-Aminobenzoyl)-Lys-Glu-Arg-Ser-Lys-Arg + Ser-Ala-Leu-Arg-Asp-(3-nitro)Tyr-Ala [Jean 1995b]; Glu-Arg-Thr-Lys-Arg-(7-methylcoumarin-4-yl)acetate + H2O -> Glu-Arg-Thr-Lys-Arg + (7-methylcoumarin-4-yl)acetate [Jean 1995b]; pGlu-Arg-Thr-Lys-Arg-(7-methylcoumarin-4-yl)acetate + H2O -> ? [Jean 1995b]; pGlu-Arg-Thr-Lys-Arg-4-methylcoumarin 7-amide + H2O -> pGlu-Arg-Thr-Lys-Arg + 7-amino-4-methylcoumarin [Jean 1993, Becker 2010]; Viral spike glycoproteins + H2O -> ? [Garten 1994]; p-Glu-Arg-Thr-Lys-Arg-4-methylcoumaryl-7-amide + H2O -> ? [Basak 2003]; Pyr-Arg-Thr-Lys-Arg-4-methylcoumaryl-7-amide + H2O -> 7-amino-4-methylcoumarin + Pyr-Arg-Thr-Lys-Arg (pERTKR-MCA) [Dahlen 1998]; Ac-AAKYKR-4-methylcoumarin-7-amide + H2O -> 7-amino-4-methylcoumarin + Ac-AAKYKR [Krysan 1999]; Ac-AARYKR-4-methylcoumarin-7-amide + H2O -> 7-amino-4-methylcoumarin + Ac-AARYKR [Krysan 1999]; Ac-KARYKR-4-methylcoumarin-7-amide + H2O -> 7-amino-4-methylcoumarin + Ac-KARYKR [Krysan 1999]; Ac-norleucine-YKR-4-methylcoumarin-7-amide -> acetyl-norleucine-YKR + 7-amino-4-methylcoumarin [Krysan 1999]; Ac-RA-norvaline-YKR-4-methylcoumarin-7-amide + H2O -> 7-amino-4-methylcoumarin + Ac-RA-norvaline-YKR [Krysan 1999]; Ac-RAKYKR-4-methylcoumarin-7-amide + H2O -> 7-amino-4-methylcoumarin + Ac-RAKYKR [Krysan 1999]; Ac-RARYAR-4-methylcoumarin-7-amide + H2O -> 7-amino-4-methylcoumarin + Ac-RARYAR [Krysan 1999]; Ac-RARYKR-4-methylcoumarin-7-amide + H2O -> 7-amino-4-methylcoumarin + Ac-RARYKR [Krysan 1999]; Ac-RARYRR-4-methylcoumarin-7-amide + H2O -> 7-amino-4-methylcoumarin + Ac-RARYRR [Krysan 1999]; Ac-RYKR-4-methylcoumarin-7-amide + H2O -> 7-amino-4-methylcoumarin + Ac-RYRR [Krysan 1999]; Ac-RYRFKR-4-methylcoumarin-7-amide + H2O -> 7-amino-4-methylcoumarin + Ac-RYRFKR [Krysan 1999]; acetyl-norleucine-YKR-7-amido-4-methylcoumarin + H2O -> acetyl-norleucine-YKR + 7-amino-4-methylcoumarin [Krysan 1999]; AcRARYKK-4-methylcoumarin-7-amide + H2O -> 7-amino-4-methylcoumarin + AcRARYKK [Krysan 1999]; Boc-RVRR-4-methylcoumarin-7-amide + H2O -> 7-amino-4-methylcoumarin + Boc-RVRR [Krysan 1999]; extracellular superoxide dismutase + H2O -> ? [Bowler 2002]; t-butoxycarbonyl-Arg-Val-Arg-Arg-7-amido-4-methylcoumarin + H2O -> ? [Bowler 2002]

References:
[Denault 1996] Denault, J.B.; Leduc, R. Furin/PACE/SPC1: a convertase involved in exocytic and endocytic processing of precursor proteins (1996), FEBS Lett., 379, 113-116.
[Creemers 1995] Creemers, J.W.M.; Vey, M.; Schäfer, W.; Ayoubi, T.A.Y.; Roebroek, A.J.M.; Klenk, H.D.; Garten, W.; van de Ven, W.J.M. Endoproteolytic cleavage of its propeptide is a prerequisite for efficient transport of furin out of the endoplasmic reticulum (1995), J. Biol. Chem., 270, 2695-2702.
[Molloy 1992] Molloy, S.S.; Bresnahan, P.A.; Leppla, S.H.; Klimpel, K.R.; Thomas, G. Human furin is a calcium-dependent serine endoprotease that recognizes the sequence Arg-X-X-Arg and efficiently cleaves anthrax toxin protective antigen (1992), J. Biol. Chem., 267, 16396-16402.
[Wuthrich 1996] Wuthrich, M.; Creemers, J.W.M.; van de Ven, W.J.M.; Sterchi, E.E. Human lactase-phlorizin hydrolase is not processed by furin, PC1/PC3, PC2, PACE4 and PC5/PC6A of the family of subtilisin-like proprotein processing proteases (1996), Biochim. Biophys. Acta, 1311, 199-203.
[Jean 1995a] Jean, F.; Boudreault, A.; Basak, A.; Seidah, N.G.; Lazure, C. Fluorescent peptidyl substrates as an aid in studying the substrate specificity of human prohormone convertase PC1 and human furin and designing a potent irreversible inhibitor (1995), J. Biol. Chem., 270, 19225-19231.
[Milhiet 1995] Milhiet, P.E.; Chevallier, S.; Corbeil, D.; Seidah, N.G.; Boileau, G. Proteolytic processing of the alpha-subunit of rat endopeptidase-24.18 by furin (1995), Biochem. J., 309, 683-688.
[Vidricaire 1993] Vidricaire, G.; Denault, J.B.; Leduc, R. Characterization of a secreted form of human furin endoprotease (1993), Biochem. Biophys. Res. Commun., 195, 1011-1018.
[Brakch 1995] Brakch, N.; Dettin, M.; Scarinci, C.; Seidah, N.G.; di Bello, C. Structural investigation and kinetic characterization of potential cleavage sites of HIV GP160 by human furin and PC1 (1995), Biochem. Biophys. Res. Commun., 213, 356-361.
[Rehemtulla 1992] Rehemtulla, A.; Kaufman, R.J. Preferred sequence requirements for cleavage of pro-von Willebrand factor by propeptide-processing enzymes (1992), Blood, 79, 2349-2355.
[Jean 1995b] Jean, F.; Basak, A.; DiMaio, J.; Seidah, N.G.; Lazure, C. An internally quenched fluorogenic substrate of prohormone convertase 1 and furin leads to a potent prohormone convertase inhibitor (1995), Biochem. J., 307, 689-695.
[Jean 1993] Jean, F.; Basak, A.; Rondeau, N.; Benjannet, S.; Hendy, G.N.; Seidah, N.G. Enzymic characterization of murine and human prohormone convertase-1 (mPC1 and hPC1) expressed in mammalian GH4C1 cells (1993), Biochem. J., 292, 891-900.
[Garten 1994] Garten, W.; Hallenberger, S.; Ortmann, D.; Schaefer, W.; Vey, M.; Angliker, H.; Shaw, E.; Klenk, H.D. Processing of viral glycoproteins by the subtilisin-like endoprotease furin and its inhibition by specific peptidylchloroalkylketones (1994), Biochimie, 76, 217-225.
[Basak 2003] Basak, A.; Lazure, C. Synthetic peptides derived from the prosegments of proprotein convertase 1/3 and furin are potent inhibitors of both enzymes (2003), Biochem. J., 373, 231-239.
[Komiyama 2000] Komiyama, T.; Fuller, R.S. Engineered eglin c variants inhibit yeast and human proprotein processing proteases, Kex2 and furin (2000), Biochemistry, 39, 15156-15165.
[Dahlen 1998] Dahlen, J.R.; Jean, F.; Thomas, G.; Foster, D.C.; Kisiel, W. Inhibition of soluble recombinant furin by human proteinase inhibitor 8 (1998), J. Biol. Chem., 273, 1851-1854.
[Krysan 1999] Krysan, D.J.; Rockwell, N.C.; Fuller, R.S. Quantitative characterization of furin specificity. Energetics of substrate discrimination using an internally consistent set of hexapeptidyl methylcoumarinamides (1999), J. Biol. Chem., 274, 23229-23234.
[Cameron 2000] Cameron, A.; Appel, J.; Houghten, R.A.; Lindberg, I. Polyarginines are potent furin inhibitors (2000), J. Biol. Chem., 275, 36741-36749.
[Basak 2001] Basak, A.; Koch, P.; Dupelle, M.; Fricker, L.D.; Devi, L.A.; Chretien, M.; Seidah, N.G. Inhibitory specificity and potency of proSAAS-derived peptides toward proprotein convertase 1 (2001), J. Biol. Chem., 276, 32720-32728.
[Bowler 2002] Bowler, R.P.; Nicks, M.; Olsen, D.A.; Thogersen, I.B.; Valnickova, Z.; Hojrup, P.; Franzusoff, A.; Enghild, J.J.; Crapo, J.D. Furin proteolytically processes the heparin-binding region of extracellular superoxide dismutase (2002), J. Biol. Chem., 277, 16505-16511.
[Opal 2005] Opal, S.M.; Artenstein, A.W.; Cristofaro, P.A.; Jhung, J.W.; Palardy, J.E.; Parejo, N.A.; Lim, Y.P. Inter-alpha-inhibitor proteins are endogenous furin inhibitors and provide protection against experimental anthrax intoxication (2005), Infect. Immun., 73, 5101-5105.
[Wang 2004] Wang, P.; Tortorella, M.; England, K.; Malfait, A.M.; Thomas, G.; Arner, E.C.; Pei, D. Proprotein convertase furin interacts with and cleaves pro-ADAMTS4 (aggrecanase-1) in the trans-Golgi network (2004), J. Biol. Chem., 279, 15434-15440.
[Podsiadlo 2004] Podsiadlo, P.; Komiyama, T.; Fuller, R.S.; Blum, O. Furin inhibition by compounds of copper and zinc (2004), J. Biol. Chem., 279, 36219-36227.
[Kacprzak 2004] Kacprzak, M.M.; Peinado, J.R.; Than, M.E.; Appel, J.; Henrich, S.; Lipkind, G.; Houghten, R.A.; Bode, W.; Lindberg, I. Inhibition of furin by polyarginine-containing peptides: nanomolar inhibition by nona-D-arginine (2004), J. Biol. Chem., 279, 36788-36794.
[Koo 2006] Koo, B.H.; Longpre, J.M.; Somerville, R.P.; Alexander, J.P.; Leduc, R.; Apte, S.S. Cell-surface processing of pro-ADAMTS9 by furin (2006), J. Biol. Chem., 281, 12485-12494.
[Anders 2006] Anders, L.; Mertins, P.; Lammich, S.; Murgia, M.; Hartmann, D.; Saftig, P.; Haass, C.; Ullrich, A. Furin-, ADAM 10-, and gamma-secretase-mediated cleavage of a receptor tyrosine phosphatase and regulation of beta-catenins transcriptional activity (2006), Mol. Cell. Biol., 26, 3917-3934.
[Remacle 2006] Remacle, A.G.; Rozanov, D.V.; Fugere, M.; Day, R.; Strongin, A.Y. Furin regulates the intracellular activation and the uptake rate of cell surface-associated MT1-MMP (2006), Oncogene, 25, 5648-5655.
[Dufour 2005] Dufour, E.K.; Desilets, A.; Longpre, J.M.; Leduc, R. Stability of mutant serpin/furin complexes: dependence on pH and regulation at the deacylation step (2005), Protein Sci., 14, 303-315.
[Han 2007] Han, J.; Gu, J.; Chi, C. Possible role of histone H1 in the regulation of furin-dependent proprotein processing (2007), Acta Biochim. Biophys. Sin., 39, 173-180.
[Guimont 2007] Guimont, P.; Grondin, F.; Dubois, C.M. Sox9-dependent transcriptional regulation of the proprotein convertase furin (2007), Am. J. Physiol. Cell Physiol., 293, C172-C183.
[Kim 2008] Kim, J.M.; Jang, S.A.; Yu, B.J.; Sung, B.H.; Cho, J.H.; Kim, S.C. High-level expression of an antimicrobial peptide histonin as a natural form by multimerization and furin-mediated cleavage (2008), Appl. Microbiol. Biotechnol., 78, 123-130.
[Lee 2007] Lee, S.N.; Kacprzak, M.M.; Day, R.; Lindberg, I. Processing and trafficking of a prohormone convertase 2 active site mutant (2007), Biochem. Biophys. Res. Commun., 355, 825-829.
[Kurmanova 2007] Kurmanova, A.; Llorente, A.; Polesskaya, A.; Garred, O.; Olsnes, S.; Kozlov, J.; Sandvig, K. Structural requirements for furin-induced cleavage and activation of Shiga toxin (2007), Biochem. Biophys. Res. Commun., 357, 144-149.
[Bonod-Bidaud 2007] Bonod-Bidaud, C.; Beraud, M.; Vaganay, E.; Delacoux, F.; Font, B.; Hulmes, D.J.; Ruggiero, F. Enzymatic cleavage specificity of the proalpha1(V) chain processing analysed by site-directed mutagenesis (2007), Biochem. J., 405, 299-306.
[Bhattacharjya 2007] Bhattacharjya, S.; Xu, P.; Wang, P.; Osborne, M.J.; Ni, F. Conformational analyses of a partially-folded bioactive prodomain of human furin (2007), Biopolymers, 86, 329-344.
[Pesu 2006] Pesu, M.; Muul, L.; Kanno, Y.; OShea, J.J. Proprotein convertase furin is preferentially expressed in T helper 1 cells and regulates interferon gamma (2006), Blood, 108, 983-985.
[Lapierre 2007] Lapierre, M.; Siegfried, G.; Scamuffa, N.; Bontemps, Y.; Calvo, F.; Seidah, N.G.; Khatib, A.M. Opposing function of the proprotein convertases furin and PACE4 on breast cancer cells malignant phenotypes: role of tissue inhibitors of metalloproteinase-1 (2007), Cancer Res., 67, 9030-9034.
[Page 2007] Page, R.E.; Klein-Szanto, A.J.; Litwin, S.; Nicolas, E.; Al-Jumaily, R.; Alexander, P.; Godwin, A.K.; Ross, E.A.; Schilder, R.J.; Bassi, D.E. Increased expression of the pro-protein convertase furin predicts decreased survival in ovarian cancer (2007), Cell. Oncol., 29, 289-299.
[Rabah 2007] Rabah, N.; Gauthier, D.; Dikeakos, J.D.; Reudelhuber, T.L.; Lazure, C. The C-terminal region of the proprotein convertase 1/3 (PC1/3) exerts a bimodal regulation of the enzyme activity in vitro (2007), FEBS J., 274, 3482-3491.
[Pasquato 2007] Pasquato, A.; Dettin, M.; Basak, A.; Gambaretto, R.; Tonin, L.; Seidah, N.G.; Di Bello, C. Heparin enhances the furin cleavage of HIV-1 gp160 peptides (2007), FEBS Lett., 581, 5807-5813.
[Wanyiri 2007] Wanyiri, J.W.; OConnor, R.; Allison, G.; Kim, K.; Kane, A.; Qiu, J.; Plaut, A.G.; Ward, H.D. Proteolytic processing of the Cryptosporidium glycoprotein gp40/15 by human furin and by a parasite-derived furin-like protease activity (2007), Infect. Immun., 75, 184-192.
[Feliciangeli 2006] Feliciangeli, S.F.; Thomas, L.; Scott, G.K.; Subbian, E.; Hung, C.H.; Molloy, S.S.; Jean, F.; Shinde, U.; Thomas, G. Identification of a pH sensor in the furin propeptide that regulates enzyme activation (2006), J. Biol. Chem., 281, 16108-16116.
[Benjannet 2006] Benjannet, S.; Rhainds, D.; Hamelin, J.; Nassoury, N.; Seidah, N.G. The proprotein convertase (PC) PCSK9 is inactivated by furin and/or PC5/6A: functional consequences of natural mutations and post-translational modifications (2006), J. Biol. Chem., 281, 30561-30572.
[Shiryaev 2007] Shiryaev, S.A.; Remacle, A.G.; Ratnikov, B.I.; Nelson, N.A.; Savinov, A.Y.; Wei, G.; Bottini, M.; Rega, M.F.; Parent, A.; Desjardins, R.; Fugere, M.; Day, R.; Sabet, M.; Pellecchia, M.; Liddington, R.C.; Smith, J.W.; Mustelin, T.; Guiney, D.G.; Lebl, M.; Strongin, A.Y. Targeting host cell furin proprotein convertases as a therapeutic strategy against bacterial toxins and viral pathogens (2007), J. Biol. Chem., 282, 20847-20853.
[Bruns 2007] Bruns, J.B.; Carattino, M.D.; Sheng, S.; Maarouf, A.B.; Weisz, O.A.; Pilewski, J.M.; Hughey, R.P.; Kleyman, T.R. Epithelial Na+ channels are fully activated by furin- and prostasin-dependent release of an inhibitory peptide from the gamma-subunit (2007), J. Biol. Chem., 282, 6153-6160.
[Pasquato 2008] Pasquato, A.; Seidah, N.G. The H5N1 influenza variant Fujian-like hemagglutinin selected following vaccination exhibits a compromised furin cleavage: Neurological consequences of highly pathogenic Fujian H5N1 strains (2008), J. Mol. Neurosci., 35, 339-343.
[Tellier 2007] Tellier, E.; Negre-Salvayre, A.; Bocquet, B.; Itohara, S.; Hannun, Y.A.; Salvayre, R.; Auge, N. Role for furin in tumor necrosis factor alpha-induced activation of the matrix metalloproteinase/sphingolipid mitogenic pathway (2007), Mol. Cell. Biol., 27, 2997-3007.
[Portela-Gomes 2008] Portela-Gomes, G.M.; Grimelius, L.; Stridsberg, M. Prohormone convertases 1/3, 2, furin and protein 7B2 (Secretogranin V) in endocrine cells of the human pancreas (2008), Regul. Pept., 146, 117-124.
[Follis 2006] Follis, K.E.; York, J.; Nunberg, J.H. Furin cleavage of the SARS coronavirus spike glycoprotein enhances cell-cell fusion but does not affect virion entry (2006), Virology, 350, 358-369.
[Komiyama 2009] Komiyama, T.; Coppola, J.M.; Larsen, M.J.; van Dort, M.E.; Ross, B.D.; Day, R.; Rehemtulla, A.; Fuller, R.S. Inhibition of furin/PC-catalyzed surface and intracellular processing by small molecules (2009), J. Biol. Chem., 284, 15729-15738.
[Hook 2009] Hook, V.; Funkelstein, L.; Toneff, T.; Mosier, C.; Hwang, S.R. Human pituitary contains dual cathepsin L and prohormone convertase processing pathway components involved in converting POMC into the peptide hormones ACTH, alpha-MSH, and beta-endorphin (2009), Endocrine, 35, 429-437.
[Ikonomov 2009] Ikonomov, O.C.; Fligger, J.; Sbrissa, D.; Dondapati, R.; Mlak, K.; Deeb, R.; Shisheva, A. Kinesin adapter JLP links PIKfyve to microtubule-based endosome-to-trans-Golgi network traffic of furin (2009), J. Biol. Chem., 284, 3750-3761.
[Gagliardo 2009] Gagliardo, B.; Kubat, N.; Faye, A.; Jaouen, M.; Durel, B.; Deschemin, J.C.; Canonne-Hergaux, F.; Sari, M.A.; Vaulont, S. Pro-hepcidin is unable to degrade the iron exporter ferroportin unless maturated by a furin-dependent process (2009), J. Hepatol., 50, 394-401.
[Ito 2009] Ito, K.; Kim, K.H.; Lok, A.S.; Tong, S. Characterization of genotype-specific carboxyl-terminal cleavage sites of hepatitis B virus e antigen precursor and identification of furin as the candidate enzyme (2009), J. Virol., 83, 3507-3517.
[Coppola 2008] Coppola, J.M.; Bhojani, M.S.; Ross, B.D.; Rehemtulla, A. A small-molecule furin inhibitor inhibits cancer cell motility and invasiveness (2008), Neoplasia, 10, 363-370.
[Huynh 2009] Huynh, T.T.; Chan, K.S.; Piva, T.J. Effect of ultraviolet radiation on the expression of pp38MAPK and furin in human keratinocyte-derived cell lines (2009), Photodermatol. Photoimmunol. Photomed., 25, 20-29.
[Gawlik 2009] Gawlik, K.; Shiryaev, S.A.; Zhu, W.; Motamedchaboki, K.; Desjardins, R.; Day, R.; Remacle, A.G.; Stec, B.; Strongin, A.Y. Autocatalytic activation of the furin zymogen requires removal of the emerging enzymes N-terminus from the active site (2009), PLoS ONE, 4, e5031.
[Izidoro 2009] Izidoro, M.A.; Gouvea, I.E.; Santos, J.A.; Assis, D.M.; Oliveira, V.; Judice, W.A.; Juliano, M.A.; Lindberg, I.; Juliano, L. A study of human furin specificity using synthetic peptides derived from natural substrates, and effects of potassium ions (2009), Arch. Biochem. Biophys., 487, 105-114.
[Parker 2010] Parker, M.W.; Hellman, L.M.; Xu, P.; Fried, M.G.; Vander Kooi, C.W. Furin processing of semaphorin 3F determines its anti-angiogenic activity by regulating direct binding and competition for neuropilin (2010), Biochemistry, 49, 4068-4075.
[Dragulescu-Andrasi 2009] Dragulescu-Andrasi, A.; Liang, G.; Rao, J. In vivo bioluminescence imaging of furin activity in breast cancer cells using bioluminogenic substrates (2009), Bioconjug. Chem., 20, 1660-1666.
[Wang 2010] Wang, F.; Ren, J.; Qiu, X.C.; Wang, L.F.; Zhu, Q.; Zhang, Y.Q.; Huan, Y.; Meng, Y.L.; Yao, L.B.; Chen, S.Y.; Xu, Y.M.; Yang, A.G. Selective cytotoxicity to HER2-positive tumor cells by a recombinant e23sFv-TD-tBID protein containing a furin cleavage sequence (2010), Clin. Cancer Res., 16, 2284-2294.
[Semenov 2009] Semenov, A.G.; Postnikov, A.B.; Tamm, N.N.; Seferian, K.R.; Karpova, N.S.; Bloshchitsyna, M.N.; Koshkina, E.V.; Krasnoselsky, M.I.; Serebryanaya, D.V.; Katrukha, A.G. Processing of pro-brain natriuretic peptide is suppressed by O-glycosylation in the region close to the cleavage site (2009), Clin. Chem., 55, 489-498.
[Basak 2010] Basak, A.; Chen, A.; Scamuffa, N.; Mohottalage, D.; Basak, S.; Khatib, A.M. Blockade of furin activity and furin-induced tumor cells malignant phenotypes by the chemically synthesized human furin prodomain (2010), Curr. Med. Chem., 17, 2214-2221.
[Cousin 2009] Cousin, C.; Bracquart, D.; Contrepas, A.; Corvol, P.; Muller, L.; Nguyen, G. Soluble form of the (pro)renin receptor generated by intracellular cleavage by furin is secreted in plasma (2009), Hypertension, 53, 1077-1082.
[Remacle 2010] Remacle, A.G.; Gawlik, K.; Golubkov, V.S.; Cadwell, G.W.; Liddington, R.C.; Cieplak, P.; Millis, S.Z.; Desjardins, R.; Routhier, S.; Yuan, X.W.; Neugebauer, W.A.; Day, R.; Strongin, A.Y. Selective and potent furin inhibitors protect cells from anthrax without significant toxicity (2010), Int. J. Biochem. Cell Biol., 42, 987-995.
[Becker 2010] Becker, G.L.; Sielaff, F.; Than, M.E.; Lindberg, I.; Routhier, S.; Day, R.; Lu, Y.; Garten, W.; Steinmetzer, T. Potent inhibitors of furin and furin-like proprotein convertases containing decarboxylated P1 arginine mimetics (2010), J. Med. Chem., 53, 1067-1075.
[Hagiwara 2010] Hagiwara, S.; Murakumo, Y.; Mii, S.; Shigetomi, T.; Yamamoto, N.; Furue, H.; Ueda, M.; Takahashi, M. Processing of CD109 by furin and its role in the regulation of TGF-beta signaling (2010), Oncogene, 29, 2181-2191.
[Zhou 2009] Zhou, Z.; Shen, T.; Zhang, B.H.; Lv, X.Y.; Lin, H.Y.; Zhu, C.; Xue, L.Q.; Wang, H. The proprotein convertase furin in human trophoblast: Possible role in promoting trophoblast cell migration and invasion (2009), Placenta, 30, 929-938.
[Basak 2009] Basak, A.; Khatib, A.M.; Mohottalage, D.; Basak, S.; Kolajova, M.; Bag, S.S.; Basak, A. A novel enediynyl peptide inhibitor of furin that blocks processing of proPDGF-A, B and proVEGF-C (2009), PLoS ONE, 4, e7700.
[Izidoro 2010] Izidoro, M.A.; Assis, D.M.; Oliveira, V.; Santos, J.A.; Juliano, M.A.; Lindberg, I.; Juliano, L. Effects of magnesium ions on recombinant human furin: selective activation of hydrolytic activity upon substrates derived from virus envelope glycoprotein (2010), Biol. Chem., 391, 1105-1112.
[Sielaff 2011] Sielaff, F.; Than, M.E.; Bevec, D.; Lindberg, I.; Steinmetzer, T. New furin inhibitors based on weakly basic amidinohydrazones (2011), Bioorg. Med. Chem. Lett., 21, 836-840.
[Susan-Resiga 2011] Susan-Resiga, D.; Essalmani, R.; Hamelin, J.; Asselin, M.C.; Benjannet, S.; Chamberland, A.; Day, R.; Szumska, D.; Constam, D.; Bhattacharya, S.; Prat, A.; Seidah, N.G. Furin is the major processing enzyme of the cardiac-specific growth factor bone morphogenetic protein 10 (2011), J. Biol. Chem., 286, 22785-22794.
[Arsenault 2012] Arsenault, D.; Lucien, F.; Dubois, C.M. Hypoxia enhances cancer cell invasion through relocalization of the proprotein convertase furin from the trans-golgi network to the cell surface (2012), J. Cell. Physiol., 227, 789-800.
[Bourne 2011] Bourne, G.L.; Grainger, D.J. Development and characterisation of an assay for furin activity (2011), J. Immunol. Methods, 364, 101-108.
[Hajdin 2010] Hajdin, K.; DAlessandro, V.; Niggli, F.K.; Schaefer, B.W.; Bernasconi, M. Furin targeted drug delivery for treatment of rhabdomyosarcoma in a mouse model (2010), PLoS ONE, 5, e10445.
[Presser 2011] Presser, L.D.; Haskett, A.; Waris, G. Hepatitis C virus-induced furin and thrombospondin-1 activate TGF-beta1: role of TGF-beta1 in HCV replication (2011), Virology, 412, 284-296.
[Dahms 2014] Dahms, S.O.; Hardes, K.; Becker, G.L.; Steinmetzer, T.; Brandstetter, H.; Than, M.E. X-ray structures of human furin in complex with competitive inhibitors (2014), ACS Chem. Biol., 9, 1113-1118.
[Zhou 2013] Zhou, Z.; Zhang, Q.; Lu, X.; Wang, R.; Wang, H.; Wang, Y.L.; Zhu, C.; Lin, H.Y.; Wang, H. The proprotein convertase furin is required for trophoblast syncytialization (2013), Cell Death Dis., 4, e593-e602.
[Tafesse 2014] Tafesse, F.G.; Guimaraes, C.P.; Maruyama, T.; Carette, J.E.; Lory, S.; Brummelkamp, T.R.; Ploegh, H.L. GPR107, a G-protein-coupled receptor essential for intoxication by Pseudomonas aeruginosa exotoxin A, localizes to the Golgi and is cleaved by furin (2014), J. Biol. Chem., 289, 24005-24018.
[Tse 2014] Tse, L.V.; Hamilton, A.M.; Friling, T.; Whittaker, G.R. A novel activation mechanism of avian influenza virus H9N2 by furin (2014), J. Virol., 88, 1673-1683.
[Fu 2015] Fu, J.; Zhang, J.; Gong, Y.; Testa, C.L.; Klein-Szanto, A.J. Regulation of HIF-1 alpha by the proprotein convertases furin and PC7 in human squamous carcinoma cells (2015), Mol. Carcinog., 54, 698-706.
[Harihar 2014] Harihar, S.; Pounds, K.M.; Iwakuma, T.; Seidah, N.G.; Welch, D.R. Furin is the major proprotein convertase required for KISS1-to-Kisspeptin processing (2014), PLoS ONE, 9, e84958.
[Sjoeberg 2014] Sjoeberg, M.; Wu, S.R.; Loeving, R.; Rantalainen, K.; Lindqvist, B.; Garoff, H. Furin cleavage of the Moloney murine leukemia virus Env precursor reorganizes the spike structure (2014), Proc. Natl. Acad. Sci. USA, 111, 6034-6039.
[Hada 2013] Hada, K.; Isshiki, K.; Matsuda, S.; Yuasa, K.; Tsuji, A. Engineering of alpha1-antitrypsin variants with improved specificity for the proprotein convertase furin using site-directed random mutagenesis (2013), Protein Eng. Des. Sel., 26, 123-131.
[Tay 2012] Tay, F.P.; Huang, M.; Wang, L.; Yamada, Y.; Liu, D.X. Characterization of cellular furin content as a potential factor determining the susceptibility of cultured human and animal cells to coronavirus infectious bronchitis virus infection (2012), Virology, 433, 421-430.
[Dahms 2017] Dahms, S.O.; Jiao, G.S.; Than, M.E. Structural studies revealed active site distortions of human furin by a small molecule inhibitor (2017), ACS Chem. Biol., 12, 1211-1216 .
[Pearce 2019] Pearce, K.; Overton, L.; Gampe, R.; Barrett, G.; Taylor, J.; McKee, D.; Campobasso, N.; Nolte, R.; Reid, R. BacMam production and crystal structure of nonglycosylated apo human furin at 1.89 A resolution (2019), Acta Crystallogr. Sect. F, 75, 239-245 .
[Dahms 2018] Dahms, S.O.; Hardes, K.; Steinmetzer, T.; Than, M.E. X-ray structures of the proprotein convertase furin bound with substrate analogue inhibitors reveal substrate specificity determinants beyond the S4 pocket (2018), Biochemistry, 57, 925-934 .
[Ginefra 2018] Ginefra, P.; Filippi, B.G.H.; Donovan, P.; Bessonnard, S.; Constam, D.B. Compartment-specific biosensors reveal a complementary subcellular distribution of bioactive furin and PC7 (2018), Cell Rep., 22, 2176-2189 .
[Hardes 2017] Hardes, K.; Ivanova, T.; Thaa, B.; McInerney, G.M.; Klokk, T.I.; Sandvig, K.; Kuenzel, S.; Lindberg, I.; Steinmetzer, T. Elongated and shortened peptidomimetic inhibitors of the proprotein convertase furin (2017), ChemMedChem, 12, 613-620 .
[Van Lam van 2019] Van Lam van, T.; Ivanova, T.; Hardes, K.; Heindl, M.R.; Morty, R.E.; Boettcher-Friebertshaeuser, E.; Lindberg, I.; Than, M.E.; Dahms, S.O.; Steinmetzer, T. Design, synthesis, and characterization of macrocyclic inhibitors of the proprotein convertase furin (2019), ChemMedChem, 14, 673-685 .
[Ortutay 2015] Ortutay, Z.; Oksanen, A.; Aittomaeki, S.; Ortutay, C.; Pesu, M. Proprotein convertase furin regulates T cell receptor-induced transactivation (2015), J. Leukoc. Biol., 98, 73-83 .
[Wilbers 2016] Wilbers, R.H.; Westerhof, L.B.; van Raaij, D.R.; van Adrichem, M.; Prakasa, A.D.; Lozano-Torres, J.L.; Bakker, J.; Smant, G.; Schots, A. Co-expression of the protease furin in Nicotiana benthamiana leads to efficient processing of latent transforming growth factor-beta1 into a biologically active protein (2016), Plant Biotechnol. J., 14, 1695-1704 .
[Mamedov 2019] Mamedov, T.; Musayeva, I.; Acsora, R.; Gun, N.; Gulec, B.; Mammadova, G.; Cicek, K.; Hasanova, G. Engineering, and production of functionally active human furin in N. benthamiana plant in vivo post-translational processing of target proteins by furin in plants (2019), PLoS ONE, 14, e0213438 .
[Dahms 2016] Dahms, S.O.; Arciniega, M.; Steinmetzer, T.; Huber, R.; Than, M.E. Structure of the unliganded form of the proprotein convertase furin suggests activation by a substrate-induced mechanism (2016), Proc. Natl. Acad. Sci. USA, 113, 11196-11201 .